Curated chemical-gene interactions, Comparative Toxicogenomics Database
Organism: Homo sapiens

The compound results in decreased phosphorylation of protein:
- MAPK1, MAPK3 (PMID 19619627)

The compound binds to protein:
- SULT2A1 (PMID 24508592)

Interactions in context:
- SHBG protein results in decreased susceptibility to the compound (PMID 19619627)
- the compound inhibits the reaction [SULT2A1 protein results in increased sulfation of Dehydroepiandrosterone] (PMID 24508592)

Compound: 3',4'-dihydroxy-4-monochlorobiphenyl (MeSH C543847)
